Caption: Theoretical biodegradation pathway for polymers (adapted from Meereboer et al. []).
Paper: Bioplastics for Food Packaging: Environmental Impact, Trends and Regulatory Aspects. Rui M. S. Cruz, et al. Foods. 2022 Oct;11(19):3087. PMC9563026, F2
Pathway figure: Bioplastics for Food Packaging: Environmental Impact, Trends and Regulatory Aspects
